Demethyldeoxyspectinabilin
KEGG compound C22179

Properties:
* Formula: C27H31NO5
* Exact mass: 449.2202
* Mol weight: 449.54

Reactions:
* 4-Nitrobenzoyl-CoA + Malonyl-CoA + 6 (S)-Methylmalonyl-CoA + 6 NADPH + 6 H+ <=> Demethyldeoxyspectinabilin + 7 CO2 + 8 CoA + 6 NADP+ + 5 H2O (R12468, EC 2.3.1.290)

Cross-references:
* PubChem: 405226370
